Summary of cellular synthesis pathway for free DXA3 by human platelets
Human Platelets Utilize Cycloxygenase-1 to Generate Dioxolane A3, a Neutrophil-activating Eicosanoid. Christine Hinz, et al. J Biol Chem. 2016 Jun 24;291(26):13448-13464. PMC4919433, F1

Summary of cellular synthesis pathway for free DXA3 by human platelets. Thrombin triggers platelet activation via PAR1 and PAR4 and then intracellular signaling via Src tyrosine kinases, MEK, MAPK, PLC, and intracellular Ca2+. Activation of cPLA2 leads to AA release, which is then oxidized via COX-1 forming DXA3. Free DXA3 is secreted to interact with neighboring cells, including neutrophils.
